aspirinA
Metabolism Regulation Maps. Organism: Homo sapiens.

Steps:
1. arachidonate => PGG2 (catalysed by COX-2, COX-1)
2. arachidonate => 15R-HETE (catalysed by COX-2 {Ac@S516})
3. PGG2 => PGH2 (catalysed by COX-2, COX-1)
4. COX-1 + aspirin => COX-1 {Ac@S530} + salicylic acid
5. COX-2 + aspirin => COX-2 {Ac@S516} + salicylic acid

Small molecules and drugs: arachidonate, PGG2, PGH2, aspirin, salicylic acid, 15R-HETE